Kinase: STK11 (serine/threonine kinase 11)
Species: Homo sapiens
Database: PhosphoSitePlus kinase-substrate dataset
Notation: residue and position, then seven residues on each side, with modifiable residues in lower case

Substrates (27):
- BRSK1 (BR serine/threonine kinase 1): T205 VGDSLLEtSCGsPHY in Pkinase (in vitro); T189 VGDSLLEtSCGSPHY in Pkinase (in vitro)
- BRSK2 (BR serine/threonine kinase 2): T174 VGDSLLEtSCGSPHY in Pkinase (in vitro)
- CDKN1A (cyclin dependent kinase inhibitor 1A): T80 LPkLYLPtGPRRGRD (in vivo and in vitro)
- CRTC1 (CREB regulated transcription coactivator 1): S151 TSWRRtNsDsALHQs in TORC_M (in vivo)
- MARK1 (microtubule affinity regulating kinase 1): T215 TVGNKLDtFCGsPPY in Pkinase (in vivo and in vitro)
- MARK2 (microtubule affinity regulating kinase 2): T208 tFGNKLDtFCGsPPY in Pkinase (in vivo and in vitro)
- MARK3 (microtubule affinity regulating kinase 3): T211 TVGGKLDtFCGsPPY in Pkinase (in vivo and in vitro); S215 KLDtFCGsPPYAAPE in Pkinase (in vitro)
- MARK4 (microtubule affinity regulating kinase 4): T214 TLGSKLDtFCGsPPY in Pkinase (in vivo and in vitro)
- MELK (maternal embryonic leucine zipper kinase): T167 NkDyHLQtCCGsLAY in Pkinase (in vitro)
- NUAK1 (NUAK family kinase 1): T211 QKDKFLQtFCGSPLY in Pkinase (in vivo and in vitro)
- NUAK2 (NUAK family kinase 2): T208 HQGKFLQtFCGSPLY in Pkinase (in vivo and in vitro)
- PAK1 (p21 (RAC1) activated kinase 1): T109 QWARLLQtsNITKsE in PBD (in vivo, mouse kinase); T109 QWARLLQtsNITKsE in PBD (in vitro)
- PRKAA1 (protein kinase AMP-activated catalytic subunit alpha 1): T183 sDGEFLRtsCGsPNy in Pkinase (in vivo, mouse kinase); T183 sDGEFLRtsCGsPNy in Pkinase (in vivo and in vitro)
- PRKAA2 (protein kinase AMP-activated catalytic subunit alpha 2): T172 sDGEFLRtsCGsPNy in Pkinase (in vivo and in vitro)
- PRMT5 (protein arginine methyltransferase 5): T132 PLNQEDNtNLARVLt in PRMT5_TIM (in vitro); T144 VLtNHIHtGHHSSMF in PRMT5_TIM (in vivo and in vitro); T139 tNLARVLtNHIHtGH in PRMT5_TIM (in vivo and in vitro)
- PTBP1 (polypyrimidine tract binding protein 1): T138 sNHkELktDssPNQA in RRM_5 (in vivo and in vitro)
- PTEN (phosphatase and tensin homolog): S380 EPDHyRYsDttDsDP (in vivo and in vitro); T383 HyRYsDttDsDPENE (in vivo and in vitro); T382 DHyRYsDttDsDPEN (in vivo and in vitro)
- SIK1 (salt inducible kinase 1): T182 kSGEPLStWCGSPPY in Pkinase (in vivo and in vitro)
- SIK2 (salt inducible kinase 2): T175 kSGELLAtWCGSPPY in Pkinase (in vivo and in vitro)
- SIK3 (SIK family kinase 3): T221 TPGQLLKtWCGSPPY in Pkinase (in vivo and in vitro)
- SIRT1 (sirtuin 1): S615 GEkNERtsVAGtVRk (in vivo and in vitro); S732 EAINEAIsVkQEVTD (in vivo and in vitro); S669 EDDVLSSsSCGSNSD (in vivo and in vitro)
- SMAD4 (SMAD family member 4): T77 kCVTIQRtLDGRLQV in MH1 (in vitro)
- SNRK (SNF related kinase): T173 QPGKKLttsCGSLAY in Pkinase (in vitro)
- STK11 (serine/threonine kinase 11): T363 IEDDIIYtQDFTVPG (in vitro); T185 kPGNLLLtTGGtLKI in Pkinase (in vitro); T189 LLLtTGGtLKISDLG in Pkinase (in vitro); S428 SSkIRRLsACkQQ__ (in vitro); T402 TEAAQLstKsRAEGR (in vitro); T336 KDRWRsMtVVPYLED (in vitro)
- STRADA (STE20 related adaptor alpha): T329 GLSDSLTtSTPRPSN in Pkinase (in vitro); T419 SGIFGLVtNLEELEV (in vitro)
- TP53 (tumor protein p53): S392 FktEGPDsD______ (in vivo and in vitro); S15 PsVEPPLsQEtFsDL in P53_TAD (in vivo and in vitro)
- YAP1 (Yes1 associated transcriptional regulator): S127 PQHVRAHssPASLQL (in vivo)
